1-deoxy-D-xylulose 5-phosphate biosynthesis in Pseudomonas aeruginosa (strain LESB58)

Class: Metabolic intermediate biosynthesis

Sub-pathway: 1-deoxy-D-xylulose 5-phosphate from D-glyceraldehyde 3-phosphate and pyruvate
Step 1 of 1: 1-deoxy-D-xylulose-5-phosphate synthase, gene dxs (PLES_09321), UniProt B7V7R4, EC 2.2.1.7
  D-glyceraldehyde 3-phosphate + pyruvate + H(+) = 1-deoxy-D-xylulose 5-phosphate + CO2 [RHEA:12605]
  Cofactors: Mg(2+), thiamine diphosphate
  Evidence for the pathway: by sequence model
